RHEA:72955: nicotinate(out) + 2 Na(+)(out) = nicotinate(in) + 2 Na(+)(in)

Left side:
- nicotinate (outside): CHEBI:32544; formula C6H4NO2, charge -1; SMILES O=C([O-])c1cccnc1
- 2 x Na(+) [sodium(1+)] (outside): CHEBI:29101; formula Na, charge 1; SMILES [Na+]
Right side:
- nicotinate (inside): CHEBI:32544; formula C6H4NO2, charge -1; SMILES O=C([O-])c1cccnc1
- 2 x Na(+) [sodium(1+)] (inside): CHEBI:29101; formula Na, charge 1; SMILES [Na+]
Reaction SMILES (left to right): O=C([O-])C1=CC=CN=C1.[Na+].[Na+]>>O=C([O-])C1=CC=CN=C1.[Na+].[Na+]
Status: approved, transport across a membrane, chemically balanced.

Enzymes curated in Swiss-Prot (5 proteins, 5 organisms):
- Danio rerio (Zebrafish) (Brachydanio rerio): slc5a8, Sodium-coupled monocarboxylate transporter 1 (Q3ZMH1; experimental; PMID:17255103)
- Homo sapiens (Human): SLC5A8, Sodium-coupled monocarboxylate transporter 1 (Q8N695; experimental; PMID:14966140, PMID:15090606, PMID:16729224, PMID:17178845, PMID:17245649, PMID:20211600, PMID:30604288, PMID:38650461)
- Mus musculus (Mouse): Slc5a8, Sodium-coupled monocarboxylate transporter 1 (Q8BYF6; experimental; PMID:15651982, PMID:20211600)
- Xenopus laevis (African clawed frog): slc5a8, Sodium-coupled monocarboxylate transporter 1 (Q7SYH5; by similarity)
- Xenopus tropicalis (Western clawed frog) (Silurana tropicalis): slc5a8, Sodium-coupled monocarboxylate transporter 1 (Q5BL81; by similarity)

Literature: PMID:15651982, PMID:17255103, PMID:17526579
